enviPath rule 2-unsubstituted Cyclic ether > 2-Hydroxy cyclic ether: [#6:5]-[#6:1]([H])([H])@-[#8:4]@-[#6:2]>>[#6:2]@-[#8:4]@-[#6:1]([H])(-[#6:5])-[#8]([H])

[#6:5]-[#6:1]([H])([H])@-[#8:4]@-[#6:2]
[#6:2]@-[#8:4]@-[#6:1]([H])(-[#6:5])-[#8]([H])